Pathway figure: Representative schematic of neurotrophic signaling pathway in the Rheb(S16H)-transduced hippocampus
Paper: Induction of GDNF and GFRα-1 Following AAV1-Rheb(S16H) Administration in the Hippocampus in vivo. Dongyoung Yun, et al. Exp Neurobiol. 2020 Apr 30;29(2):164-175. PMC7237268, F6
Text mining of the figure suggests these Homo sapiens genes: BDNF, GDNF, NTRK2, GFRA1

Caption: Representative schematic of neurotrophic signaling pathway in the Rheb(S16H)-transduced hippocampus. Rheb(S16H) transduction of hippocampal neurons causes the induction of neurotrophic factors such as BDNF and GDNF. Increases in those factors stimulates astroglial activation, resulting in additional GDNF production. The induction of neurotrophic factors in both neurons and astrocytes contributes to neuroprotection in the adult hippocampus.
